NF023
Rattus norvegicus, Comparative Toxicogenomics Database, MeSH C105374

Interactions in context:
- NF023 inhibits the reaction [4-ethylphenol results in increased phosphorylation of MAPK1 protein] (PMID 22230296)
- NF023 inhibits the reaction [4-propylphenol results in increased phosphorylation of MAPK1 protein] (PMID 22230296)
- NF023 inhibits the reaction [bisphenol A results in increased phosphorylation of MAPK1 protein] (PMID 22230296)
- NF023 inhibits the reaction [Estradiol results in increased phosphorylation of MAPK1 protein] (PMID 22230296)
- NF023 inhibits the reaction [Estriol results in increased phosphorylation of MAPK1 protein] (PMID 22230296)
- NF023 inhibits the reaction [Estrone results in increased phosphorylation of MAPK1 protein] (PMID 22230296)
- NF023 inhibits the reaction [4-ethylphenol results in increased phosphorylation of MAPK3 protein] (PMID 22230296)
- NF023 inhibits the reaction [4-propylphenol results in increased phosphorylation of MAPK3 protein] (PMID 22230296)
- NF023 inhibits the reaction [bisphenol A results in increased phosphorylation of MAPK3 protein] (PMID 22230296)
- NF023 inhibits the reaction [Estradiol results in increased phosphorylation of MAPK3 protein] (PMID 22230296)
- NF023 inhibits the reaction [Estriol results in increased phosphorylation of MAPK3 protein] (PMID 22230296)
- NF023 inhibits the reaction [Estrone results in increased phosphorylation of MAPK3 protein] (PMID 22230296)
